MNXR170291: reaction in the MetaNetX namespace

Reaction: H(+) + dodecanoate + 1-octadecanoyl-sn-glycero-3-phosphocholine = 1-octadecanoyl-2-dodecanoyl-sn-glycero-3-phosphocholine + H2O
Mass and charge balanced.
Compounds:
- H(+) (MNXM1; mnx:PROTON), H, charge 1, SMILES [H+]
- dodecanoate (MNXM402; chebi:18262), C12H23O2, charge -1, SMILES CCCCCCCCCCCC(=O)[O-]
- 1-octadecanoyl-sn-glycero-3-phosphocholine (MNXM734086; chebi:73858), C26H54NO7P, charge 0, SMILES CCCCCCCCCCCCCCCCCC(=O)OC[C@@H](O)COP(=O)([O-])OCC[N+](C)(C)C
- 1-octadecanoyl-2-dodecanoyl-sn-glycero-3-phosphocholine (MNXM69521; chebi:138215), C38H76NO8P, charge 0, SMILES CCCCCCCCCCCCCCCCCC(=O)OC[C@H](COP(=O)([O-])OCC[N+](C)(C)C)OC(=O)CCCCCCCCCCC
- H2O (WATER; mnx:WATER), H2O, charge 0, SMILES [H]O[H]

The same reaction in each source database:
- Rhea 54476: 1-octadecanoyl-2-dodecanoyl-sn-glycero-3-phosphocholine + H2O = 1-octadecanoyl-sn-glycero-3-phosphocholine + dodecanoate + H(+)
